SLA2, Sla2p (Saccharomyces cerevisiae S288c)

Lipid-related gene in the LIPID MAPS Proteome Database (LMP007139). Gene ID 855478. UniProt P33338.

Synonyms: END4; MOP2
Function: Required for cellular morphogenesis and polarization of the cortical cytoskeleton. It might act in concert with proteins such as CDC42 and CDC43 to limit the region of cortical patch formation to the cortex of the bud. Required for the accumulation and/or maintenance of plasma membrane H(+)-ATPase on the cell surface.
Similarity: Belongs to the SLA2 family
Similarity: Belongs to the SLA2 family. {ECO:0000305}.
Similarity: Contains 1 ENTH (epsin N-terminal homology) domain
Similarity: Contains 1 ENTH (epsin N-terminal homology) domain. {ECO:0000255 PROSITE-ProRule:PRU00243}.
Similarity: Contains 1 I/LWEQ domain. {ECO:0000255 PROSITE- ProRule:PRU00292}.
Subcellular Location: Cell membrane {ECO:0000305}; Single-pass membrane protein {ECO:0000255 PROSITE-ProRule:PRU00243}. Cytoplasm, cytoskeleton, actin patch. Cytoplasm, cell cortex. Bud tip.
Subcellular Location: Cell membrane ; Single-pass membrane protein . Cytoplasm, cytoskeleton, actin patch. Cytoplasm, cell cortex. Bud tip.
GO function: phospholipid binding (IEA); protein binding, bridging (IGI)
GO process: actin filament organization (IMP); bipolar cellular bud site selection (TAS); endocytosis (IMP); exocytosis (TAS); fungal-type cell wall organization (TAS)
GO component: actin cortical patch (IDA); incipient cellular bud site (IDA); integral component of membrane (IEA); plasma membrane (IEA)
Domains: AP180 N-terminal homology (ANTH) domain; ENTH_VHS; Epsin-like_N; ILWEQ_dom